(2E,6E)-farnesyl-diphosphate diphosphate-lyase (beta-selinene-forming)
KEGG reaction R08546

[Equation]
trans,trans-Farnesyl diphosphate <=> beta-Selinene + Diphosphate

[Compounds]
* Diphosphate (C00013, H4P2O7)
* trans,trans-Farnesyl diphosphate (C00448, C15H28O7P2)
* beta-Selinene (C09723, C15H24)

[Substrate-product pairs]
* trans,trans-Farnesyl diphosphate / beta-Selinene (RC02182)

[Pathways]
* Sesquiterpenoid and triterpenoid biosynthesis (map00909)
* Biosynthesis of secondary metabolites (map01110)

[Enzymes]
* beta-selinene cyclase (EC 4.2.3.66)

[Cross-references]
* RHEA: 29486
